ERK pathway, its upstream activators and downstream targets
A novel target for Huntington’s disease: ERK at the crossroads of signaling. László Bodai, et al. Bioessays. ;34(2):142-148. PMC3711381, F1

The ERK pathway, its upstream activators and downstream targets. The signaling branches affected in Huntington’s disease are shown; not all components are indicated.

Candidate Homo sapiens genes, from OCR of the figure and alias matching: BDNF, EGF, EGFR, RAF1, ELK1
Candidate Mus musculus genes, from OCR of the figure and alias matching: Bdnf, Egf, Egfr, ras, Raf1, Elk1
